Kynurenine pathway of tryptophan metabolism in response to inflammation
Neuroinflammation and Comorbidity of Pain and Depression. A. K. Walker, et al. Pharmacol Rev. 2014 Jan;66(1):80-101. PMC3880465, F5

Kynurenine pathway of tryptophan metabolism in response to inflammation. Tryptophan is metabolized intracellularly by IDO and TDO to produce kynurenine. In response to inflammation, there is an increase in the metabolism of kynurenine down the kynurenine monooxygenase (KMO) pathways, which results in increased production of quinolinic acid, which agonizes NMDA receptors (NMDA-R). 3-HK, 3-hydroxy kynurenine; KATs, kynurenine aminotransferases.

Automatic matches of the figure's words to Homo sapiens gene names (unchecked): GRIN3A, KMO, GRIN2C, GRIN2B, GRIN2A, GRIN3B, IDO1, GRIN2D, GRIN1, TDO2
